Automatic matches of the figure's words to Homo sapiens gene names (unchecked): TLR2, TLR6, TLR4, TIRAP, MYD88, TRAF6, TLR3, MKKS, IRF3, TNF, STAT1

Caption: Structural features and signaling pathway of RLRs. The structure and functions of MDA5 are like those of RIG-I. However, MDA5 lacks the repressor domain, which means it does not have self-inhibitory functions. LGP2, however, lacks the CARD domain and therefore cannot transmit signals. The binding of viral RNA to the CTD induces conformational changes in RLRs. These conformational changes facilitate the interaction between MAVS and either RIG-I or MDA5, which leads to the transcription of IFN-I via IRF3-, IRF7-, and NF-κB mediated pathways. LGP2, acts as a modulator and promotes MDA5-mediated signal transduction while suppressing RIG-I-mediated signaling
Paper: Supersulfide donors and their therapeutic targets in inflammatory diseases. Tianli Zhang, et al. Front Immunol. 2025;16(NA). PMC12040673, F6
Pathway figure: Structural features and signaling pathway of RLRs
